Category: ROS1
Organism: Homo sapiens
Source: CancerGeneCensus, translocation partner

Members (11):
- CLIP1, EZR, GOPC, HLA-A, LRIG3, MYO5A, PWWP2A, SDC4, SHTN1, SLC34A2, ZCCHC8